MNXR155847: Glycine betaine transport via ABC system periplasm

Reaction: H(+) [side 1] + ADP [side 1] + N,N-dimethylglycine [side 1] + phosphate [side 1] = ATP [side 1] + N,N-dimethylglycine [side 2] + H2O [side 1]
Mass and charge balanced. Transport between compartments.
Compounds:
- H(+) (MNXM1; mnx:PROTON), H, charge 1, SMILES [H+]
- ADP (MNXM40333; chebi:456216), C10H12N5O10P2, charge -3, SMILES NC1=NC=NC2=C1N=CN2[C@@H]1O[C@H](COP(=O)([O-])OP(=O)([O-])[O-])[C@@H](O)[C@H]1O
- N,N-dimethylglycine (MNXM464; chebi:58251), C4H9NO2, charge 0, SMILES C[NH+](C)CC(=O)[O-]
- phosphate (MNXM9; chebi:43474), HO4P, charge -2, SMILES [H]OP(=O)([O-])[O-]
- ATP (MNXM3; chebi:30616), C10H12N5O13P3, charge -4, SMILES NC1=NC=NC2=C1N=CN2[C@@H]1O[C@H](COP(=O)([O-])OP(=O)([O-])OP(=O)([O-])[O-])[C@@H](O)[C@H]1O
- H2O (WATER; mnx:WATER), H2O, charge 0, SMILES [H]O[H]

The same reaction in each source database:
- BiGG DMGLYBabcpp (Glycine betaine transport via ABC system periplasm): ADP C10H12N5O10P2 [cytosol] + H+ [cytosol] + Phosphate [cytosol] + N,N-Dimethylglycine [cytosol] = ATP C10H12N5O13P3 [cytosol] + H2O H2O [cytosol] + N,N-Dimethylglycine [periplasm]
